pip (ZFIN:ZDB-GENE-070117-2270)
Organism: Danio rerio
Type: Gene Ontology causal activity model

Annotated activities:
- ZDB-GENE-070117-2270 acts causally upstream of or within heart contraction [mutant phenotype: PMID 9007249]